Chlorobenzoates
Homo sapiens, Comparative Toxicogenomics Database, MeSH D002723

Interactions in context:
- ALB protein binds to and affects the transport of Chlorobenzoates (PMID 8831264)
